# Glutathione Metabolism (SMP0000853, PW000833)

Organism: Escherichia coli
Category: Metabolite Pathway / Metabolic

## Description
The biosynthesis of glutathione starts with the introduction of L-glutamic acid through either a glutamate:sodium symporter, glutamate / aspartate : H+ symporter GltP or a glutamate / aspartate ABC transporter. Once in the cytoplasm, L-glutamice acid reacts with L-cysteine through an ATP glutamate-cysteine ligase resulting in gamma-glutamylcysteine. This compound reacts which Glycine through an ATP driven glutathione synthetase thus catabolizing Glutathione. This compound is metabolized through a spontaneous reaction with an oxidized glutaredoxin resulting in a reduced glutaredoxin and an oxidized glutathione. This compound is reduced by a NADPH glutathione reductase resulting in a glutathione. Glutathione can then be degraded into various different glutathione containing compounds by reacting with a napthalene or Bromobenzene-2,3-oxide through a glutathione S-transferase.

## Steps
1. Transport: Hydrogen Ion [Periplasmic Space] + Glycine [Periplasmic Space] => Glycine [Cytosol] + Hydrogen Ion [Cytosol]; transporter: D-serine/D-alanine/glycine transporter (cycA)
2. Transport: Sodium [Periplasmic Space] + L-Glutamic acid [Periplasmic Space] => Sodium [Cytosol] + L-Glutamic acid [Cytosol]; transporter: Sodium/glutamate symport carrier protein (gltS)
3. Transport: Hydrogen Ion [Periplasmic Space] + L-Glutamic acid [Periplasmic Space] => Hydrogen Ion [Cytosol] + L-Glutamic acid [Cytosol]; transporter: Proton glutamate symport protein (gltP)
4. L-Glutamic acid [Periplasmic Space] + Adenosine triphosphate [Cytosol] + Water [Cytosol] => Adenosine diphosphate [Cytosol] + Phosphate [Cytosol] + Hydrogen Ion [Cytosol] + L-Glutamic acid [Cytosol]; catalyst: glutamate / aspartate ABC transporter (gltK, gltL, gltI, gltJ) in Inner Membrane
5. L-Glutamic acid + L-Cysteine + Adenosine triphosphate => Adenosine diphosphate + γ-Glutamylcysteine + Hydrogen Ion + Phosphate; catalyst: Glutamate--cysteine ligase (gshA); EC 6.3.2.2
6. Glycine + Adenosine triphosphate + γ-Glutamylcysteine => Phosphate + Glutathione + Adenosine diphosphate + Hydrogen Ion; catalyst: glutathione synthetase (gshB); EC 6.3.2.3; in Cytosol
7. Bromobenzene-2,3-oxide + Glutathione => 2,3-Dihydro-2-S-glutathionyl-3-hydroxy bromobenzene; catalyst: Glutathione S-transferase (gstA)
8. Naphthalene epoxide + Glutathione => (1R)-Glutathionyl-(2R)-hydroxy-1,2-dihydronaphthalene; catalyst: Glutathione S-transferase (gstA); EC 2.5.1.18
9. Naphthalene epoxide + Glutathione => (1R)-Hydroxy-(2R)-glutathionyl-1,2-dihydronaphthalene; catalyst: Glutathione S-transferase (gstA)
10. 2 Glutathione + an oxidized glutaredoxin => Oxidized glutathione + a reduced glutaredoxin; spontaneous; in Cytosol
11. Hydrogen Ion + Oxidized glutathione + NADPH => NADP + 2 Glutathione; catalyst: glutathione reductase (gor); EC 1.8.1.7
12. Naphthalene epoxide + Glutathione => (1S)-Hydroxy-(2S)-glutathionyl-1,2-dihydronaphthalene; catalyst: Glutathione S-transferase (gstA)

## Proteins
Glutathione S-transferase (gstA, P0A9D2); Proton glutamate symport protein (gltP, P21345); Glutamate--cysteine ligase (gshA, P0A6W9); Glutamate/aspartate transport ATP-binding protein gltL (gltL, P0AAG3); Glutamate/aspartate periplasmic-binding protein (gltI, P37902); Glutathione synthetase (gshB, P04425); Glutathione reductase (gor, P06715); D-serine/D-alanine/glycine transporter (cycA, P0AAE1); Sodium/glutamate symport carrier protein (gltS, P0AER8); Glutamate/aspartate transport system permease protein gltK (gltK, P0AER5); Glutamate/aspartate transport system permease protein gltJ (gltJ, P0AER3); an oxidized glutaredoxin

## Metabolites
(1R)-Glutathionyl-(2R)-hydroxy-1,2-dihydronaphthalene; (1R)-Hydroxy-(2R)-glutathionyl-1,2-dihydronaphthalene; (1S)-Hydroxy-(2S)-glutathionyl-1,2-dihydronaphthalene; 2,3-Dihydro-2-S-glutathionyl-3-hydroxy bromobenzene; Adenosine diphosphate; Adenosine triphosphate; Bromobenzene-2,3-oxide; Glutathione; Glycine; Hydrogen Ion; L-Cysteine; L-Glutamic acid; NADP; NADPH; Naphthalene epoxide; Oxidized glutathione; Phosphate; Sodium; Water; a reduced glutaredoxin; γ-Glutamylcysteine

## References
PMID 238647, PMID 17659286, PMID 2254324, PMID 2017136, PMID 2537813, PMID 1551855, PMID 1971622, PMID 8905232, PMID 9278503, PMID 16738553, PMID 2872655, PMID 9205837, PMID 11206551, PMID 11258796, PMID 6393055